# 2,3-Dihydro-2-(4-hydroxyphenyl)-5,6,7,8-tetramethoxy-4H-1-benzopyran-4-one
KEGG compound C14940

[Properties]
  Formula: C19H20O7
  Exact mass: 360.1209
  Mol weight: 360.3579

[Classification]
  Lipids > PK  Polyketides > PK12 Flavonoids > PK1214 Flavanones

[Cross-references]
  CAS: 70460-59-2
  PubChem: 17395938
  ChEBI: 79465
  NIKKAJI: J2.790.749K
